EC 3.4.23.32: Scytalidopepsin B (BRENDA)
Reaction: Hydrolysis of proteins with broad specificity, cleaving Phe24-/-Phe, but not Leu15-Tyr and Phe25-Tyr in the B chain of insulin
Class: Hydrolases > Acting on peptide bonds (peptidases) > Aspartic endopeptidases
Synonyms: More, Scytalidium aspartic proteinase B, Ganoderma lucidum carboxyl proteinase, Proteinase, Ganoderma lucidum aspartic, Proteinase, Scytalidium lignicolum aspartic, B, SLB, Scytalidium lignicolum pepstatin-insensitive carboxyl peptidase, SCP-B, scytalidoglutamic peptidase, SGP, Scytalido-carboxyl peptidase-B, eqolisin

Majima, E.; Oda, K.; Murao, S.; Ichishima, E. Comparative study on the specificities of several fungal aspartic and acidic proteinases towards the tetradecapeptide of a renin substrate (1988), Agric. Biol. Chem., 52, 787-793.
Organisms: Scytalidium lignicola
Substrates and products: Asp-Arg-Val-Tyr-Ile-His-Pro-Phe-His-Leu-Leu-Val-Tyr-Ser + H2O -> ? (preferentially cleaved at His-Pro and His-Leu, less rapidly at Tyr-Ile)

Oda, K.; Murao, S. New acid proteases from Scytalidium lignicolum M-133. II. Purification and some enzymatic properties of acid protease A and B of Scytalidium lignicolum ATCC 24568. (1974), Agric. Biol. Chem., 38, 2435-2444.
Organisms: Scytalidium lignicola, Scytalidium lignicola A-2
Protein: ATCC 24568 [Scytalidium lignicola]
Substrates and products: casein + H2O -> hydrolyzed casein [Scytalidium lignicola, Scytalidium lignicola A-2]
Metals and ions: CuCl2 (10 mM, activates) [Scytalidium lignicola]
Inhibitors (-): 1,2-epoxy-3-(4-nitrophenoxy)propane [Scytalidium lignicola]; diazoacetyl-DL-norleucine methyl ester; diisopropyl fluorophosphate; EDTA; methyl 2-diazoacetamidohexanoate; Streptomyces-pepsin inhibitor (S-PI); sulfhydryl reagents [Scytalidium lignicola]; N-bromosuccinimide [Scytalidium lignicola]
Source tissue: culture filtrate [Scytalidium lignicola]
Post-translational modification: no glycoprotein [Scytalidium lignicola]
Molecular weight: 22000 Da (Scytalidium lignicolum, gel filtration) [Scytalidium lignicola]
pH optimum: 2-2.2 [Scytalidium lignicola]
pH range: 1.3-3.5 (1.3: about 80% of activity maximum, 3.5: about 35% of activity maximum) [Scytalidium lignicola]
Temperature optimum: 65 °C [Scytalidium lignicola]
Temperature range: 37-68 °C (37°C: about 30% of activity maximum, 68°C: about 50% of activity maximum) [Scytalidium lignicola]
pH stability: 1.5-5 (37°C, 20 h) [Scytalidium lignicola]; 4 (stable below 60°C, 15 min) [Scytalidium lignicola]; 4 (15 min, complete loss of activity at 68°C) [Scytalidium lignicola]
Thermal stability: 37 °C (pH 1.5-5.5, 20 h, stable) [Scytalidium lignicola]; 60 °C (pH 4.0, 15 min, stable below) [Scytalidium lignicola]; 68 °C (pH 4.0, 15 min, complete loss of activity) [Scytalidium lignicola]

Oda, K.; Murao, S. Studies on new acid proteases from Scytalidium lignicolum M-133. Part V. Action of Scytalidium lignicolum acid proteases on the insulin B-chain (1976), Agric. Biol. Chem., 40, 1221-1225.
Organisms: Scytalidium lignicola
Protein: ATCC 24568
Substrates and products: Oxidized insulin B-chain + H2O -> Hydrolyzed insulin B-chain (specifically hydrolyzes the Tyr26-Tyr27 bond, also hydrolyzes Glu13-Ala14, Ala14-Leu15, Phe24-Phe25, and less rapidly Tyr16-Leu17 and Glu21-Arg22)

Ichishima, E.; Majima, E.; Emi, M.; Hayashi, K.; Murao, S. Enzymic cleavage of the histidyl-prolyl bond of proangiotensin by carboxyl proteinases from Aspergillus sojae and Scytalidium lignicolum (1981), Agric. Biol. Chem., 45, 2391-2393.
Organisms: Scytalidium lignicola
Substrates and products: Proangiotensin + H2O rapid hydrolysis of His6-Pro7 bond, additional cleavage of the Tyr4-Ile5 bond; products: (not stated)

Morihara, K.; Tsuzuki, H.; Murao, S.; Oda, K. Pepstatin-insenstive acid proteases from Scytalidium lignicolum. Kinetic study with synthetic peptides (1979), J. Biochem., 85, 661-668.
Organisms: Scytalidium lignicola
Protein: ATCC 24568
Substrates and products: Benzyloxycarbonyl-Ala-Ala-Lys-Ala-Ala-Ala + H2O -> Benzyloxycarbonyl-Ala-Ala-Lys + Ala-Ala-Ala (slow hydrolysis); Benzyloxycarbonyl-Ala-Lys-Ala-Ala-Ala + H2O -> Benzyloxycarbonyl-Ala-Lys + Ala-Ala-Ala (slow hydrolysis); Benzyloxycarbonyl-Lys-Leu-Ala-Ala + H2O -> Benzyloxycarbonyl-Lys-Leu-Ala + Ala (slow hydrolysis); Benzyloxycarbonyl-Phe-Leu-Ala-Ala + H2O -> Benzyloxycarbonyl-Phe-Leu-Ala + Ala (slow hydrolysis); Benzyloxycarbonyl-Phe-Tyr-Ala-Ala + H2O -> Benzyloxycarbonyl-Phe-Tyr-Ala + Ala (slow hydrolysis)
Inhibitors (-): methyl 2-diazoacetamidohexanoate; not: pepstatin

Oda, K.; Murao, S. Studies on new acid proteases from Scytalidium lignicolum ATCC 24568. Part IX. Additional evidence for the identity of Scytalidium lignicolum acid proteinases with the carboxyl proteinase group: the interaction between angiotensin I and S-PI-insensitive acid proteinases by means of a zinc(II)-dye complex as a probe (1986), Agric. Biol. Chem., 50, 1995-2001.
Organisms: Scytalidium lignicola, Scytalidium lignicola A-2
Protein: ATCC 24568 [Scytalidium lignicola]
Substrates and products: angiotensin I + H2O -> ? [Scytalidium lignicola, Scytalidium lignicola A-2]
Inhibitors (-): 1,2-epoxy-3-(4-nitrophenoxy)propane [Scytalidium lignicola]; diazoacetyl-DL-norleucine methyl ester; methyl 2-diazoacetamidohexanoate; Streptomyces-pepsin inhibitor (S-PI) [Scytalidium lignicola]

Maita, T.; Nagata, S.; Matsuda, G.; Maruta, S.; Oda, K.; Murao, S.; Tsuru, D. Complete amino acid sequence of Scytalidium lignicolum acid protease B (1984), J. Biochem., 95, 465-475.
Organisms: Scytalidium lignicola
Metals and ions: MnCl2 (10 mM, activates)
Molecular weight: 21970 Da (Scytalidium lignicolum, calculation from amino acid sequence)

Tsuru, D.; Shimada, S.; Maruta, S.; Yoshimoto, T.; Oda, K.; Murao, S.; Miyata, T.; Iwanaga, S. Isolation and amino acid sequence of a peptide containing an epoxide-reactive residue from the thermolysin-digest of Scytalidium lignicolum acid protease B (1986), J. Biochem., 99, 1537-1539.
Organisms: Scytalidium lignicola
Inhibitors (-): 1,2-epoxy-3-(4-nitrophenoxy)propane (reacts with Glu53, which replaces one of the aspartic residues at the active centre); methyl 2-diazoacetamidohexanoate; not: pepstatin

Terashita, T.; Oda, K.; Kono, M.; Murao, S. Streptomyces pepsin inhibitor-insensitive carboxyl proteinase from Lentinus edodes (1981), Agric. Biol. Chem., 45, 1937-1943.
Organisms: Lentinula edodes
Protein: similar enzyme
Substrates and products: casein + H2O -> hydrolyzed casein; Hemoglobin + H2O -> Hydrolyzed hemoglobin
Inhibitors (-): 1,2-epoxy-3-(4-nitrophenoxy)propane (not); diazoacetyl-DL-norleucine methyl ester; diisopropyl fluorophosphate; EDTA; methyl 2-diazoacetamidohexanoate; microbial proteinase inhibitors (metal proteinase inhibitor, serine proteinase and thiol proteinase inhibitor); not: pepstatin Ac; PCMB; PMSF; Streptomyces-pepsin inhibitor (S-PI)
Source tissue: culture filtrate
Post-translational modification: no glycoprotein
Subunits: monomer (1 * 40000, Lentinus edodes, SDS-PAGE)
Molecular weight: 32000 Da (Lentinus edodes, gel filtration); 40000 Da (1 * 40000, Lentinus edodes, SDS-PAGE)
pH optimum: 2.7 (casein); 2.9 (hemoglobin)
Temperature optimum: 50 °C
pH stability: 3.2-5.2 (37°C, 3 h, stable); 4 (stable below 42°C, 30 min); 4 (30 min, complete loss of activity at 55°C)
Thermal stability: 37 °C (pH 3.2-5.2, 3 h, stable); 42 °C (pH 4.0, 30 min, stable below); 55 °C (pH 4.0, 30 min, complete loss of activity)

Terashita, T.; Oda, K.; Kono, M.; Murao, S. Streptomyces pepsin inhibitor-insensitive carboxyl proteinase from Ganoderma lucidum (1984), Agric. Biol. Chem., 48, 1029-1035.
Organisms: Ganoderma lucidum
Protein: similar enzyme
Substrates and products: casein + H2O -> hydrolyzed casein (15% of the activity with hemoglobin); Hemoglobin + H2O -> Hydrolyzed hemoglobin; Oxidized insulin B-chain + H2O -> Hydrolyzed insulin B-chain (splits preferentially the Phe24-Phe25 bond at the rate 50% for total hydrolysis)
Inhibitors (-): 1,2-epoxy-3-(4-nitrophenoxy)propane (not); diazoacetyl-DL-norleucine methyl ester; methyl 2-diazoacetamidohexanoate; not: pepstatin Ac; Streptomyces-pepsin inhibitor (S-PI)
Source tissue: culture filtrate
Subunits: monomer (1 * 36000, Ganoderma lucidum, SDS-PAGE)
Molecular weight: 36000 Da (Ganoderma lucidum, gel filtration)
pH optimum: 2 (casein); 3.2 (hemoglobin)
pH range: 2-5 (2: about 30% of activity maximum, 5: about 50% of activity maximum, hemoglobin)
Temperature optimum: 52 °C
pH stability: 3.2-5.2 (37°C, 3 h, stable); 4 (58°C); 4 (stable below 42°C, 30 min)
Thermal stability: 37 °C (pH 3.2-5.2, 3 h, stable); 42 °C (pH 4.0, 30 min, stable below); 58 °C (pH 4, 30 min, complete loss of activity)

Oda, K. Scytalidopepsin B (2004), Handbook of Proteolytic Enzymes (Barrett, J. ; Rawlings, N. D. ; Woessner, J. F. , eds. ), 1, 219-221.
Organisms: Scytalidium lignicola
Protein: strain ATCC 24568
Reaction and mechanism: Hydrolysis of proteins with broad specificity, cleaving Phe24-/-Phe, but not Leu15-Tyr and Phe25-Tyr in the B chain of insulin (catalytic residues are Glu53 and Asp98)
Natural substrates and products: the enzyme is involved in protein degradation in wood destroying by the fungus
Substrates and products: angiotensin I + H2O -> ? (cleavage of the Hi6-Pro7 bond); FVNQHLCGSHLVEALYLVCGERGFFYTPKA + H2O -> FVNQHLCGSHLVE + A + LYLVCGERGF + FY + TPKA (i.e. insulin B chain, cleavage site specificity); Z-Phe-Xaa-Ala-Ala + H2O -> Z-Phe + Xaa-Ala-Ala (C-terminal cleavage site specificity, low activity); Z-Xaa-Leu-Ala-Ala + H2O -> Z-Xaa + Leu-Ala-Ala (C-terminal cleavage site specificity, low activity)
Inhibitors (-): 1,2-epoxy-3-(4-nitrophenoxy)propane (modifies active site residue Glu53); 1-diazo-3-phenyl-2-propanone (modifies active site residue Asp98); the enzyme is insensitive to pepstatin and inhibitor S-PI, i.e. Ac-VV-statine-A-statine, statine is 4-amino-3-hydroxy-6-methylheptanoic acid, no inhibition by diazoacetyl-DL-norleucine methyl ester
Localisation: extracellular (the enzyme is secreted)
Subunits: monomer (1 * 21969, amino acid sequence calculation)
Molecular weight: 21969 Da (1 * 21969, amino acid sequence calculation)
pH optimum: 2 (substrate casein)
pI: 3.2
Cloning: DNA and amino acid sequence determination and analysis, expression in Saccharomyces cerevisiae with propper processing prior to secretion
Names used: the enzyme belongs to the A4 peptidase family

Fujinaga, M.; Cherney, M.M.; Oyama, H.; Oda, K.; James, M.N. The molecular structure and catalytic mechanism of a novel carboxyl peptidase from Scytalidium lignicolum (2004), Proc. Natl. Acad. Sci. USA, 101, 3364-3369.
Organisms: Scytalidium lignicola
Reaction and mechanism: Hydrolysis of proteins with broad specificity, cleaving Phe24-/-Phe, but not Leu15-Tyr and Phe25-Tyr in the B chain of insulin (active site structure and substrate binding structure and mechanism, hydrolysis mechanism)
Subunits: molecular structure analysis
Crystal structure: purified enzyme complexed with angiotensin II, hanging drop method, room temperature, from 42% saturated ammonium sulfate, 0.1 M sodium acetate, pH 4.0, 10% v/v ethylene glycol, crystals are soaked in cryosolution containing 30% glvcerol, 45% saturated ammonium sulfate,and 0.1 M sodium acetate, pH 4.0, heavy atom derivatizing, X-ray diffraction structure determination and analysis at 1.9-2.5 A resolution, molecular modeling and multiple isomorphous replacement phasing
Names used: the enzyme belongs to the eqolisin family of proteases; SCP-B; Scytalidium lignicolum pepstatin-insensitive carboxyl peptidase

James, M.N. The peptidases from fungi and viruses (2006), Biol. Chem., 387, 1023-1029.
Organisms: Scytalidium lignicola
Substrates and products: D-2,3-diaminopropionic acid(N-methylanthraniloyl)-GFKFFALRK(2,4-dinitrophenol) + H2O -> D-2,3-diaminopropionic acid(N-methylanthraniloyl)-GFKFF + ALRK(2,4-dinitrophenol)
Inhibitors (-): Ac-FKF-(3S,4S)-phenylstatinyl-LR-NH
KM: 0.000065 mM for D-2,3-diaminopropionic acid(N-methylanthraniloyl)-GFKFFALRK(2,4-dinitrophenol)
kcat: 34.8 s-1 for D-2,3-diaminopropionic acid(N-methylanthraniloyl)-GFKFFALRK(2,4-dinitrophenol)
Variants: E136A (mutant loses the ability for self-activation and cleavage of the propeptide. Mutant has no peptidase activity); Q53A (mutant loses the ability for self-activation and cleavage of the propeptide. Mutant has no peptidase activity); Q53E (mutant loses the ability for self-activation and cleavage of the propeptide. Mutant has no peptidase activity)
Crystal structure: the three-dimensional structure of SGP is determined by X-ray crystallography. The polypeptide folds into a beta-sandwich that has seven antiparallel beta-strands in each of the two sheets
Names used: scytalidoglutamic peptidase; SGP

Pillai, B.; Cherney, M.M.; Hiraga, K.; Takada, K.; Oda, K.; James, M.N. Crystal structure of Scytalidoglutamic peptidase with its first potent inhibitor provides insights into substrate specificity and catalysis (2007), J. Mol. Biol., 365, 343-361.
Organisms: Scytalidium lignicola
Crystal structure: enzyme-(acetyl-FKF-(3S,4S)-phenylstatinyl)-LR-NH2 complex and enzyme-acetyl-FKF(2R,3S)-phenylisoseryl-ALR-NH2 complex. Native crystals of the enzyme are grown at room temperature by the hanging-drop vapor diffusion method from 42% saturated ammonium sulfate, 10% ethylene glycol and 0.1 M sodium acetate buffer (pH 4.0). These crystals are then soaked in solutions of varying concentrations of the transition state analogs (acetyl-FKF-(3S,4S)-phenylstatinyl)-LR-NH2 and acetyl-FKF(2R,3S)-phenylisoseryl-ALR-NH2
Names used: scytalidoglutamic peptidase

Kondo, M.Y.; Okamoto, D.N.; Santos, J.A.; Juliano, M.A.; Oda, K.; Pillai, B.; James, M.N.; Juliano, L.; Gouvea, I.E. Studies on the catalytic mechanism of a glutamic peptidase (2010), J. Biol. Chem., 285, 21437-21445.
Organisms: Scytalidium lignicola
Substrates and products: 2-aminobenzoyl-KLAPSKQ-[N-(2,4-dinitrophenyl)-ethylenediamine] + H2O -> 2-aminobenzoyl-KLA + PSKQ-[N-(2,4-dinitrophenyl)-ethylenediamine]; 2-aminobenzoyl-KLASSKQ-[N-(2,4-dinitrophenyl)-ethylenediamine] + H2O -> 2-aminobenzoyl-KLA + SSKQ-[N-(2,4-dinitrophenyl)-ethylenediamine]; 2-aminobenzoyl-KLDPSKQ-[N-(2,4-dinitrophenyl)-ethylenediamine] + H2O -> 2-aminobenzoyl-KLD + PSKQ-[N-(2,4-dinitrophenyl)-ethylenediamine]; 2-aminobenzoyl-KLDSSKQ-[N-(2,4-dinitrophenyl)-ethylenediamine] + H2O -> 2-aminobenzoyl-KLD + SSKQ-[N-(2,4-dinitrophenyl)-ethylenediamine]; 2-aminobenzoyl-KLEPSKQ-[N-(2,4-dinitrophenyl)-ethylenediamine] + H2O -> 2-aminobenzoyl-KLE + PSKQ-[N-(2,4-dinitrophenyl)-ethylenediamine]; 2-aminobenzoyl-KLESPSKQ-[N-(2,4-dinitrophenyl)-ethylenediamine] + H2O -> 2-aminobenzoyl-KLES + PSKQ-[N-(2,4-dinitrophenyl)-ethylenediamine]; 2-aminobenzoyl-KLESSKQ-[N-(2,4-dinitrophenyl)-ethylenediamine] + H2O -> 2-aminobenzoyl-KLE + SSKQ-[N-(2,4-dinitrophenyl)-ethylenediamine]; 2-aminobenzoyl-KLFPSKQ-[N-(2,4-dinitrophenyl)-ethylenediamine] + H2O -> 2-aminobenzoyl-KLF + PSKQ-[N-(2,4-dinitrophenyl)-ethylenediamine]; 2-aminobenzoyl-KLFSSKQ-[N-(2,4-dinitrophenyl)-ethylenediamine] + H2O -> 2-aminobenzoyl-KLF + SSKQ-[N-(2,4-dinitrophenyl)-ethylenediamine]; 2-aminobenzoyl-KLGPSKQ-[N-(2,4-dinitrophenyl)-ethylenediamine] + H2O -> 2-aminobenzoyl-KLG + PSKQ-[N-(2,4-dinitrophenyl)-ethylenediamine]; 2-aminobenzoyl-KLGSSKQ-[N-(2,4-dinitrophenyl)-ethylenediamine] + H2O -> 2-aminobenzoyl-KLG + SSKQ-[N-(2,4-dinitrophenyl)-ethylenediamine]; 2-aminobenzoyl-KLHPSKQ-[N-(2,4-dinitrophenyl)-ethylenediamine] + H2O -> 2-aminobenzoyl-KLH + PSKQ-[N-(2,4-dinitrophenyl)-ethylenediamine]; 2-aminobenzoyl-KLHSSKQ-[N-(2,4-dinitrophenyl)-ethylenediamine] + H2O -> 2-aminobenzoyl-KLH + SSKQ-[N-(2,4-dinitrophenyl)-ethylenediamine]; 2-aminobenzoyl-KLKPSKQ-[N-(2,4-dinitrophenyl)-ethylenediamine] + H2O -> 2-aminobenzoyl-KLK + PSKQ-[N-(2,4-dinitrophenyl)-ethylenediamine]; 2-aminobenzoyl-KLKSSKQ-[N-(2,4-dinitrophenyl)-ethylenediamine] + H2O -> 2-aminobenzoyl-KLK + SSKQ-[N-(2,4-dinitrophenyl)-ethylenediamine]; 2-aminobenzoyl-KLLPSKQ-[N-(2,4-dinitrophenyl)-ethylenediamine] + H2O -> 2-aminobenzoyl-KLL + PSKQ-[N-(2,4-dinitrophenyl)-ethylenediamine]; 2-aminobenzoyl-KLLSSKQ-[N-(2,4-dinitrophenyl)-ethylenediamine] + H2O -> 2-aminobenzoyl-KLL + SSKQ-[N-(2,4-dinitrophenyl)-ethylenediamine]; 2-aminobenzoyl-KLMPSKQ-[N-(2,4-dinitrophenyl)-ethylenediamine] + H2O -> 2-aminobenzoyl-KLM + PSKQ-[N-(2,4-dinitrophenyl)-ethylenediamine]; 2-aminobenzoyl-KLMSSKQ-[N-(2,4-dinitrophenyl)-ethylenediamine] + H2O -> 2-aminobenzoyl-KLM + SSKQ-[N-(2,4-dinitrophenyl)-ethylenediamine]; 2-aminobenzoyl-KLNPSKQ-[N-(2,4-dinitrophenyl)-ethylenediamine] + H2O -> 2-aminobenzoyl-KLN + PSKQ-[N-(2,4-dinitrophenyl)-ethylenediamine]; 2-aminobenzoyl-KLNSSKQ-[N-(2,4-dinitrophenyl)-ethylenediamine] + H2O -> 2-aminobenzoyl-KLN + SSKQ-[N-(2,4-dinitrophenyl)-ethylenediamine]; 2-aminobenzoyl-KLPPSKQ-[N-(2,4-dinitrophenyl)-ethylenediamine] + H2O -> 2-aminobenzoyl-KLP + PSKQ-[N-(2,4-dinitrophenyl)-ethylenediamine]; 2-aminobenzoyl-KLPSSKQ-[N-(2,4-dinitrophenyl)-ethylenediamine] + H2O -> 2-aminobenzoyl-KLP + SSKQ-[N-(2,4-dinitrophenyl)-ethylenediamine]; 2-aminobenzoyl-KLQPSKQ-[N-(2,4-dinitrophenyl)-ethylenediamine] + H2O -> 2-aminobenzoyl-KLQ + PSKQ-[N-(2,4-dinitrophenyl)-ethylenediamine]; 2-aminobenzoyl-KLQSSKQ-[N-(2,4-dinitrophenyl)-ethylenediamine] + H2O -> 2-aminobenzoyl-KLQ + SSKQ-[N-(2,4-dinitrophenyl)-ethylenediamine]; 2-aminobenzoyl-KLRPSKQ-[N-(2,4-dinitrophenyl)-ethylenediamine] + H2O -> 2-aminobenzoyl-KLR + PSKQ-[N-(2,4-dinitrophenyl)-ethylenediamine]; 2-aminobenzoyl-KLRSSKQ-[N-(2,4-dinitrophenyl)-ethylenediamine] + H2O -> 2-aminobenzoyl-KLR + SSKQ-[N-(2,4-dinitrophenyl)-ethylenediamine]; 2-aminobenzoyl-KLSPSKQ-[N-(2,4-dinitrophenyl)-ethylenediamine] + H2O -> 2-aminobenzoyl-KLS + PSKQ-[N-(2,4-dinitrophenyl)-ethylenediamine]; 2-aminobenzoyl-KLSSSKQ-[N-(2,4-dinitrophenyl)-ethylenediamine] + H2O -> 2-aminobenzoyl-KLS + SSKQ-[N-(2,4-dinitrophenyl)-ethylenediamine]
Substrates and products: 2-aminobenzoyl-KLVPSKQ-[N-(2,4-dinitrophenyl)-ethylenediamine] + H2O -> 2-aminobenzoyl-KLV + PSKQ-[N-(2,4-dinitrophenyl)-ethylenediamine]; 2-aminobenzoyl-KLVSSKQ-[N-(2,4-dinitrophenyl)-ethylenediamine] + H2O -> 2-aminobenzoyl-KLV + SSKQ-[N-(2,4-dinitrophenyl)-ethylenediamine]; 2-aminobenzoyl-KLYPSKQ-[N-(2,4-dinitrophenyl)-ethylenediamine] + H2O -> 2-aminobenzoyl-KLY + PSKQ-[N-(2,4-dinitrophenyl)-ethylenediamine]; 2-aminobenzoyl-KLYSSKQ-[N-(2,4-dinitrophenyl)-ethylenediamine] + H2O -> 2-aminobenzoyl-KLY + SSKQ-[N-(2,4-dinitrophenyl)-ethylenediamine]; the enzyme shows preference for Phe and His over Leu, Ile, Val, Arg, and Lys. Peptides with positively charged amino acids Arg and Lys or aliphatic amino acids Leu, Ile, and Val are all poor substrates, 2-aminobenzoyl-KLIPSKQ-[N-(2,4-dinitrophenyl)-ethylenediamine], 2-aminobenzoyl-KLWPSKQ-[N-(2,4-dinitrophenyl)-ethylenediamine], 2-aminobenzoyl-KLVSSKQ-[N-(2,4-dinitrophenyl)-ethylenediamine], 2-aminobenzoyl-KLISSKQ-[N-(2,4-dinitrophenyl)-ethylenediamine], 2-aminobenzoyl-KLWSSKQ-[N-(2,4-dinitrophenyl)-ethylenediamine], and 2-aminobenzoyl-KLPSSKQ-[N-(2,4-dinitrophenyl)-ethylenediamine] are resistant to hydrolysis
Inhibitors (-): acetyl-Phe--Lys-Phe-(3S,4S)-phenylstatinyl-Leu-Arg-NH2 (SGP transition state mimic inhibitor); NaCl (a substantial decrease of the SGP catalytic efficiency (kcat/Km) is observed as the NaCl concentration is increases up to 1 M, while in the range up to 200 mM NaCl the effect is mainly in Km because there is no significant decrease in kcat values. A significant decrease in the kcat values is observed as the salt concentration is further increased from 200 to 800 mM NaCl)
KM: 0.0001 mM for 2-aminobenzoyl-KLHPSKQ-[N-(2,4-dinitrophenyl)-ethylenediamine] (in 100 mM sodium acetate buffer (pH 4.5) at 37°C); 0.0002 mM for 2-aminobenzoyl-KLFPSKQ-[N-(2,4-dinitrophenyl)-ethylenediamine] (in 100 mM sodium acetate buffer (pH 4.5) at 37°C); 0.00025 mM for 2-aminobenzoyl-KLYPSKQ-[N-(2,4-dinitrophenyl)-ethylenediamine] (in 100 mM sodium acetate buffer (pH 4.5) at 37°C); 0.00026 mM for 2-aminobenzoyl-KLNPSKQ-[N-(2,4-dinitrophenyl)-ethylenediamine] (in 100 mM sodium acetate buffer (pH 4.5) at 37°C); 0.0003 mM for 2-aminobenzoyl-KLRPSKQ-[N-(2,4-dinitrophenyl)-ethylenediamine] (in 100 mM sodium acetate buffer (pH 4.5) at 37°C); 0.0004 mM for 2-aminobenzoyl-KLHSSKQ-[N-(2,4-dinitrophenyl)-ethylenediamine] (in 100 mM sodium acetate buffer (pH 4.5) at 37°C); 0.0004 mM for 2-aminobenzoyl-KLPSSKQ-[N-(2,4-dinitrophenyl)-ethylenediamine] (in 100 mM sodium acetate buffer (pH 4.5) at 37°C); 0.0004 mM for 2-aminobenzoyl-KLSSSKQ-[N-(2,4-dinitrophenyl)-ethylenediamine] (in 100 mM sodium acetate buffer (pH 4.5) at 37°C); 0.0005 mM for 2-aminobenzoyl-KLKSSKQ-[N-(2,4-dinitrophenyl)-ethylenediamine] (in 100 mM sodium acetate buffer (pH 4.5) at 37°C); 0.00055 mM for 2-aminobenzoyl-KLKPSKQ-[N-(2,4-dinitrophenyl)-ethylenediamine] (in 100 mM sodium acetate buffer (pH 4.5) at 37°C); 0.0008 mM for 2-aminobenzoyl-KLMSSKQ-[N-(2,4-dinitrophenyl)-ethylenediamine] (in 100 mM sodium acetate buffer (pH 4.5) at 37°C); 0.0008 mM for 2-aminobenzoyl-KLRSSKQ-[N-(2,4-dinitrophenyl)-ethylenediamine] (in 100 mM sodium acetate buffer (pH 4.5) at 37°C); 0.0008 mM for 2-aminobenzoyl-KLQSSKQ-[N-(2,4-dinitrophenyl)-ethylenediamine] (in 100 mM sodium acetate buffer (pH 4.5) at 37°C); 0.0008 mM for 2-aminobenzoyl-KLESSKQ-[N-(2,4-dinitrophenyl)-ethylenediamine] (in 100 mM sodium acetate buffer (pH 4.5) at 37°C); 0.0009 mM for 2-aminobenzoyl-KLQPSKQ-[N-(2,4-dinitrophenyl)-ethylenediamine] (in 100 mM sodium acetate buffer (pH 4.5) at 37°C); 0.0011 mM for 2-aminobenzoyl-KLYSSKQ-[N-(2,4-dinitrophenyl)-ethylenediamine] (in 100 mM sodium acetate buffer (pH 4.5) at 37°C); 0.0012 mM for 2-aminobenzoyl-KLFSSKQ-[N-(2,4-dinitrophenyl)-ethylenediamine] (in 100 mM sodium acetate buffer (pH 4.5) at 37°C); 0.0014 mM for 2-aminobenzoyl-KLSPSKQ-[N-(2,4-dinitrophenyl)-ethylenediamine] (in 100 mM sodium acetate buffer (pH 4.5) at 37°C); 0.0016 mM for 2-aminobenzoyl-KLLSSKQ-[N-(2,4-dinitrophenyl)-ethylenediamine] (in 100 mM sodium acetate buffer (pH 4.5) at 37°C); 0.0017 mM for 2-aminobenzoyl-KLVSSKQ-[N-(2,4-dinitrophenyl)-ethylenediamine] (in 100 mM sodium acetate buffer (pH 4.5) at 37°C); 0.002 mM for 2-aminobenzoyl-KLGPSKQ-[N-(2,4-dinitrophenyl)-ethylenediamine] (in 100 mM sodium acetate buffer (pH 4.5) at 37°C); 0.0022 mM for 2-aminobenzoyl-KLAPSKQ-[N-(2,4-dinitrophenyl)-ethylenediamine] (in 100 mM sodium acetate buffer (pH 4.5) at 37°C); 0.0023 mM for 2-aminobenzoyl-KLASSKQ-[N-(2,4-dinitrophenyl)-ethylenediamine] (in 100 mM sodium acetate buffer (pH 4.5) at 37°C); 0.003 mM for 2-aminobenzoyl-KLNSSKQ-[N-(2,4-dinitrophenyl)-ethylenediamine] (in 100 mM sodium acetate buffer (pH 4.5) at 37°C); 0.0039 mM for 2-aminobenzoyl-KLDPSKQ-[N-(2,4-dinitrophenyl)-ethylenediamine] (in 100 mM sodium acetate buffer (pH 4.5) at 37°C); 0.004 mM for 2-aminobenzoyl-KLESPSKQ-[N-(2,4-dinitrophenyl)-ethylenediamine] (in 100 mM sodium acetate buffer (pH 4.5) at 37°C); 0.0046 mM for 2-aminobenzoyl-KLDSSKQ-[N-(2,4-dinitrophenyl)-ethylenediamine] (in 100 mM sodium acetate buffer (pH 4.5) at 37°C); 0.0046 mM for 2-aminobenzoyl-KLGSSKQ-[N-(2,4-dinitrophenyl)-ethylenediamine] (in 100 mM sodium acetate buffer (pH 4.5) at 37°C)
kcat: 0.03 s-1 for 2-aminobenzoyl-KLSPSKQ-[N-(2,4-dinitrophenyl)-ethylenediamine] (in 100 mM sodium acetate buffer (pH 4.5) at 37°C); 0.048 s-1 for 2-aminobenzoyl-KLVSSKQ-[N-(2,4-dinitrophenyl)-ethylenediamine] (in 100 mM sodium acetate buffer (pH 4.5) at 37°C); 0.063 s-1 for 2-aminobenzoyl-KLSSSKQ-[N-(2,4-dinitrophenyl)-ethylenediamine] (in 100 mM sodium acetate buffer (pH 4.5) at 37°C); 0.2 s-1 for 2-aminobenzoyl-KLESSKQ-[N-(2,4-dinitrophenyl)-ethylenediamine] (in 100 mM sodium acetate buffer (pH 4.5) at 37°C); 0.4 s-1 for 2-aminobenzoyl-KLQPSKQ-[N-(2,4-dinitrophenyl)-ethylenediamine] (in 100 mM sodium acetate buffer (pH 4.5) at 37°C); 0.4 s-1 for 2-aminobenzoyl-KLGPSKQ-[N-(2,4-dinitrophenyl)-ethylenediamine] (in 100 mM sodium acetate buffer (pH 4.5) at 37°C); 0.4 s-1 for 2-aminobenzoyl-KLESPSKQ-[N-(2,4-dinitrophenyl)-ethylenediamine] (in 100 mM sodium acetate buffer (pH 4.5) at 37°C); 0.6 s-1 for 2-aminobenzoyl-KLDPSKQ-[N-(2,4-dinitrophenyl)-ethylenediamine] (in 100 mM sodium acetate buffer (pH 4.5) at 37°C); 0.8 s-1 for 2-aminobenzoyl-KLQSSKQ-[N-(2,4-dinitrophenyl)-ethylenediamine] (in 100 mM sodium acetate buffer (pH 4.5) at 37°C); 1.1 s-1 for 2-aminobenzoyl-KLRPSKQ-[N-(2,4-dinitrophenyl)-ethylenediamine] (in 100 mM sodium acetate buffer (pH 4.5) at 37°C); 1.6 s-1 for 2-aminobenzoyl-KLAPSKQ-[N-(2,4-dinitrophenyl)-ethylenediamine] (in 100 mM sodium acetate buffer (pH 4.5) at 37°C); 3.5 s-1 for 2-aminobenzoyl-KLKPSKQ-[N-(2,4-dinitrophenyl)-ethylenediamine] (in 100 mM sodium acetate buffer (pH 4.5) at 37°C); 3.6 s-1 for 2-aminobenzoyl-KLGSSKQ-[N-(2,4-dinitrophenyl)-ethylenediamine] (in 100 mM sodium acetate buffer (pH 4.5) at 37°C); 6 s-1 for 2-aminobenzoyl-KLASSKQ-[N-(2,4-dinitrophenyl)-ethylenediamine] (in 100 mM sodium acetate buffer (pH 4.5) at 37°C); 6.5 s-1 for 2-aminobenzoyl-KLNPSKQ-[N-(2,4-dinitrophenyl)-ethylenediamine] (in 100 mM sodium acetate buffer (pH 4.5) at 37°C); 7.7 s-1 for 2-aminobenzoyl-KLPSSKQ-[N-(2,4-dinitrophenyl)-ethylenediamine] (in 100 mM sodium acetate buffer (pH 4.5) at 37°C); 7.7 s-1 for 2-aminobenzoyl-KLLSSKQ-[N-(2,4-dinitrophenyl)-ethylenediamine] (in 100 mM sodium acetate buffer (pH 4.5) at 37°C); 8 s-1 for 2-aminobenzoyl-KLKSSKQ-[N-(2,4-dinitrophenyl)-ethylenediamine] (in 100 mM sodium acetate buffer (pH 4.5) at 37°C); 8.7 s-1 for 2-aminobenzoyl-KLYPSKQ-[N-(2,4-dinitrophenyl)-ethylenediamine] (in 100 mM sodium acetate buffer (pH 4.5) at 37°C); 13 s-1 for 2-aminobenzoyl-KLFPSKQ-[N-(2,4-dinitrophenyl)-ethylenediamine] (in 100 mM sodium acetate buffer (pH 4.5) at 37°C); 15 s-1 for 2-aminobenzoyl-KLRSSKQ-[N-(2,4-dinitrophenyl)-ethylenediamine] (in 100 mM sodium acetate buffer (pH 4.5) at 37°C); 17 s-1 for 2-aminobenzoyl-KLDSSKQ-[N-(2,4-dinitrophenyl)-ethylenediamine] (in 100 mM sodium acetate buffer (pH 4.5) at 37°C); 33 s-1 for 2-aminobenzoyl-KLHPSKQ-[N-(2,4-dinitrophenyl)-ethylenediamine] (in 100 mM sodium acetate buffer (pH 4.5) at 37°C); 86 s-1 for 2-aminobenzoyl-KLYSSKQ-[N-(2,4-dinitrophenyl)-ethylenediamine] (in 100 mM sodium acetate buffer (pH 4.5) at 37°C); 105 s-1 for 2-aminobenzoyl-KLMSSKQ-[N-(2,4-dinitrophenyl)-ethylenediamine] (in 100 mM sodium acetate buffer (pH 4.5) at 37°C); 145 s-1 for 2-aminobenzoyl-KLHSSKQ-[N-(2,4-dinitrophenyl)-ethylenediamine] (in 100 mM sodium acetate buffer (pH 4.5) at 37°C); 198 s-1 for 2-aminobenzoyl-KLNSSKQ-[N-(2,4-dinitrophenyl)-ethylenediamine] (in 100 mM sodium acetate buffer (pH 4.5) at 37°C); 200 s-1 for 2-aminobenzoyl-KLFSSKQ-[N-(2,4-dinitrophenyl)-ethylenediamine] (in 100 mM sodium acetate buffer (pH 4.5) at 37°C)
kcat/KM: 20 mM-1 s-1 for 2-aminobenzoyl-KLSPSKQ-[N-(2,4-dinitrophenyl)-ethylenediamine] (in 100 mM sodium acetate buffer (pH 4.5) at 37°C); 30 mM-1 s-1 for 2-aminobenzoyl-KLVSSKQ-[N-(2,4-dinitrophenyl)-ethylenediamine] (in 100 mM sodium acetate buffer (pH 4.5) at 37°C); 100 mM-1 s-1 for 2-aminobenzoyl-KLESPSKQ-[N-(2,4-dinitrophenyl)-ethylenediamine] (in 100 mM sodium acetate buffer (pH 4.5) at 37°C); 150 mM-1 s-1 for 2-aminobenzoyl-KLDPSKQ-[N-(2,4-dinitrophenyl)-ethylenediamine] (in 100 mM sodium acetate buffer (pH 4.5) at 37°C); 160 mM-1 s-1 for 2-aminobenzoyl-KLSSSKQ-[N-(2,4-dinitrophenyl)-ethylenediamine] (in 100 mM sodium acetate buffer (pH 4.5) at 37°C); 200 mM-1 s-1 for 2-aminobenzoyl-KLGPSKQ-[N-(2,4-dinitrophenyl)-ethylenediamine] (in 100 mM sodium acetate buffer (pH 4.5) at 37°C); 250 mM-1 s-1 for 2-aminobenzoyl-KLESSKQ-[N-(2,4-dinitrophenyl)-ethylenediamine] (in 100 mM sodium acetate buffer (pH 4.5) at 37°C); 400 mM-1 s-1 for 2-aminobenzoyl-KLQPSKQ-[N-(2,4-dinitrophenyl)-ethylenediamine] (in 100 mM sodium acetate buffer (pH 4.5) at 37°C); 700 mM-1 s-1 for 2-aminobenzoyl-KLAPSKQ-[N-(2,4-dinitrophenyl)-ethylenediamine] (in 100 mM sodium acetate buffer (pH 4.5) at 37°C); 800 mM-1 s-1 for 2-aminobenzoyl-KLGSSKQ-[N-(2,4-dinitrophenyl)-ethylenediamine] (in 100 mM sodium acetate buffer (pH 4.5) at 37°C); 1000 mM-1 s-1 for 2-aminobenzoyl-KLQSSKQ-[N-(2,4-dinitrophenyl)-ethylenediamine] (in 100 mM sodium acetate buffer (pH 4.5) at 37°C); 2600 mM-1 s-1 for 2-aminobenzoyl-KLASSKQ-[N-(2,4-dinitrophenyl)-ethylenediamine] (in 100 mM sodium acetate buffer (pH 4.5) at 37°C); 3700 mM-1 s-1 for 2-aminobenzoyl-KLDSSKQ-[N-(2,4-dinitrophenyl)-ethylenediamine] (in 100 mM sodium acetate buffer (pH 4.5) at 37°C); 3700 mM-1 s-1 for 2-aminobenzoyl-KLRPSKQ-[N-(2,4-dinitrophenyl)-ethylenediamine] (in 100 mM sodium acetate buffer (pH 4.5) at 37°C); 4800 mM-1 s-1 for 2-aminobenzoyl-KLLSSKQ-[N-(2,4-dinitrophenyl)-ethylenediamine] (in 100 mM sodium acetate buffer (pH 4.5) at 37°C); 6400 mM-1 s-1 for 2-aminobenzoyl-KLKPSKQ-[N-(2,4-dinitrophenyl)-ethylenediamine] (in 100 mM sodium acetate buffer (pH 4.5) at 37°C); 16000 mM-1 s-1 for 2-aminobenzoyl-KLKSSKQ-[N-(2,4-dinitrophenyl)-ethylenediamine] (in 100 mM sodium acetate buffer (pH 4.5) at 37°C); 19000 mM-1 s-1 for 2-aminobenzoyl-KLRSSKQ-[N-(2,4-dinitrophenyl)-ethylenediamine] (in 100 mM sodium acetate buffer (pH 4.5) at 37°C); 19000 mM-1 s-1 for 2-aminobenzoyl-KLPSSKQ-[N-(2,4-dinitrophenyl)-ethylenediamine] (in 100 mM sodium acetate buffer (pH 4.5) at 37°C); 26000 mM-1 s-1 for 2-aminobenzoyl-KLNPSKQ-[N-(2,4-dinitrophenyl)-ethylenediamine] (in 100 mM sodium acetate buffer (pH 4.5) at 37°C); 35000 mM-1 s-1 for 2-aminobenzoyl-KLYPSKQ-[N-(2,4-dinitrophenyl)-ethylenediamine] (in 100 mM sodium acetate buffer (pH 4.5) at 37°C); 65000 mM-1 s-1 for 2-aminobenzoyl-KLFPSKQ-[N-(2,4-dinitrophenyl)-ethylenediamine] (in 100 mM sodium acetate buffer (pH 4.5) at 37°C); 66000 mM-1 s-1 for 2-aminobenzoyl-KLNSSKQ-[N-(2,4-dinitrophenyl)-ethylenediamine] (in 100 mM sodium acetate buffer (pH 4.5) at 37°C); 78000 mM-1 s-1 for 2-aminobenzoyl-KLYSSKQ-[N-(2,4-dinitrophenyl)-ethylenediamine] (in 100 mM sodium acetate buffer (pH 4.5) at 37°C); 131000 mM-1 s-1 for 2-aminobenzoyl-KLMSSKQ-[N-(2,4-dinitrophenyl)-ethylenediamine] (in 100 mM sodium acetate buffer (pH 4.5) at 37°C); 167000 mM-1 s-1 for 2-aminobenzoyl-KLFSSKQ-[N-(2,4-dinitrophenyl)-ethylenediamine] (in 100 mM sodium acetate buffer (pH 4.5) at 37°C); 330000 mM-1 s-1 for 2-aminobenzoyl-KLHPSKQ-[N-(2,4-dinitrophenyl)-ethylenediamine] (in 100 mM sodium acetate buffer (pH 4.5) at 37°C); 363000 mM-1 s-1 for 2-aminobenzoyl-KLHSSKQ-[N-(2,4-dinitrophenyl)-ethylenediamine] (in 100 mM sodium acetate buffer (pH 4.5) at 37°C)
pH optimum: 4.5
pH stability: 8-9.5 (in the pH range 8.0-9.5, the enzyme becomes irreversibly inactivated)
Names used: scytalidoglutamic peptidase; SGP